# carvone reductase
KEGG reaction R06373

[Equation]
(-)-Carvone + Reduced acceptor <=> (1R,4R)-Dihydrocarvone + Acceptor

[Compounds]
  Acceptor (C00028)
  Reduced acceptor (C00030)
  (-)-Carvone (C01767, C10H14O)
  (1R,4R)-Dihydrocarvone (C11398, C10H16O)

[Substrate-product pairs]
  (-)-Carvone / (1R,4R)-Dihydrocarvone (RC01501)

[Pathways]
  Limonene degradation (map00903)
  Microbial metabolism in diverse environments (map01120)

[Enzymes]
  carvone reductase (EC 1.3.99.25)

[Cross-references]
  RHEA: 32426

[References]
  van der Werf MJ and Boot AM. Metabolism of carveol and dihydrocarveol in Rhodococcus erythropolis DCL14. Microbiology 146 ( Pt 5):1129-41 (2000) PMID:10832640
